Glycan: (Gal)5 (GlcNAc)7 (LFuc)1 (Man)3 (Neu5Ac)4 (Asn)1
KEGG glycan G11037

Properties:
- Mass: 4030.7 (Asn)
- Composition: (Gal)5 (GlcNAc)7 (LFuc)1 (Man)3 (Neu5Ac)4 (Asn)1

Cross-references:
- CCSD
- GlyTouCan: G27844UM
- JCGGDB: JCGG-STR000860
